OptFlux repository model iMG746: Glutamate metabolism
Organism: an organism that the file does not name
9 reactions and 13 genes.

reaction | equation | compartment | EC | gene rule | PMID
arginine decarboxylase | L-Arginine + H -> Agmatine + CO2 | cytoplasm | 4.1.1.19 | Mbar_A2039 or Mbar_A2492 | -
carbamoyl phosphate synthase glutamine hydrolysing | 2 ATP + L-Glutamine + H2O + Bicarbonate -> 2 ADP + Carbamoyl-phosphate + L-Glutamate + 2 H + Phosphate | cytoplasm | 6.3.5.5 | Mbar_A2374 and Mbar_A2375 | -
Glutamate Decarboxylase | L-Glutamate + H -> 4-Aminobutanoate + CO2 | cytoplasm | 4.1.1.15 | Mbar_A2744 | -
4 aminobutyrate transaminase | 4-Aminobutanoate + 2-Oxoglutarate -> L-Glutamate + Succinic-semialdehyde | cytoplasm | 2.6.1.19 | Mbar_A2386 | -
succinate semialdehyde dehydrogenase NAD | H2O + Nicotinamide-adenine-dinucleotide + Succinic-semialdehyde -> 2 H + Nicotinamide-adenine-dinucleotide--reduced + Succinate | cytoplasm | 1.2.1.16, 1.2.1.24 | Mbar_A0503 or Mbar_A1620 or Mbar_A2542 | -
succinate semialdehyde dehydrogenase NADP | H2O + Nicotinamide-adenine-dinucleotide-phosphate + Succinic-semialdehyde -> 2 H + Nicotinamide-adenine-dinucleotide-phosphate--reduced + Succinate | cytoplasm | 1.2.1.16, 1.2.1.79 | Mbar_A0503 or Mbar_A1620 or Mbar_A2542 | -
glutathione oxidoreductase | Oxidized-glutathione + H + Nicotinamide-adenine-dinucleotide-phosphate--reduced <-> 2 Reduced-glutathione + Nicotinamide-adenine-dinucleotide-phosphate | cytoplasm | 1.8.1.7 | Mbar_A0570 or Mbar_A3561 | -
glutamine fructose 6 phosphate transaminase | D-Fructose-6-phosphate + L-Glutamine -> D-Glucosamine-6-phosphate + L-Glutamate | cytoplasm | 2.6.1.16 | Mbar_A2022 | -
glutamine phosphoribosyldiphosphate amidotransferase | L-Glutamine + H2O + 5-Phospho-alpha-D-ribose-1-diphosphate -> L-Glutamate + Diphosphate + 5-Phospho-beta-D-ribosylamine | cytoplasm | 2.4.2.14 | Mbar_A3498 | -

Genes: Mbar_A2386, Mbar_A2039, Mbar_A2492, Mbar_A2374, Mbar_A2375, Mbar_A2022, Mbar_A2744, Mbar_A3498, Mbar_A0570, Mbar_A3561, Mbar_A0503, Mbar_A1620, Mbar_A2542